Organism: Lactobacillaceae
Source: RegPrecise 3
Regulator type: Transcription factor
Genomes: Lactobacillus fermentum IFO 3956 (3 genes); Lactobacillus reuteri JCM 1112 (1 genes)
Most common sites: TGGTGTATCGATAAACCA, AGGTGTAACGATAAACTA

Regulated gene orthologs, most conserved first:
- gntK (Gluconokinase (EC 2.7.1.12)): 2 of 2 genomes (LAF_1047, LAR_0810)
- gntP (Gluconate permease): 1 of 2 genomes (LAF_1048)
- gntR2 (Predicted gluconate utilization transcriptional regulator GntR2, LacI family): 1 of 2 genomes (LAF_1049)

Regulog: GntR2 - Lactobacillaceae
Biological process: Gluconate utilization
Effector: Gluconate
Regulator family: LacI
